Organism: Homo sapiens

Complexes listed under this subunit:
- [this subunit] x2 [PDB; PDB:4whd, PDB:2gk2, PDB:6xnt, PDB:6xo1, PDB:4qxw, PDB:6xno, PDB:7rpp, PDB:7mu8]

Subunit: CEACAM1